Organism: Pseudomonas aeruginosa PAO1
Location: Unknown
General function: movement of cell or subcellular component, cell adhesion, pathogenesis, cellular response to oxygen levels

Gene Ontology:
Component: pilus
Process: movement of cell or subcellular component; cell adhesion; pathogenesis; cellular response to oxygen levels

Protein: fimbrial subunit CupA4 (cupA4, PA2131)